des-methyl avenacin A-1 biosynthesis

Source: MetaCyc pathway diagram

Processes:
1. UDP-α-D-glucose + anthranilate => anthraniloyl-O-glucopyranose + UDP
   catalysed by: UDP-glucose: acyl glucosyltransferase; AtSGT1
2. des-acyl avenacin A + anthraniloyl-O-glucopyranose => D-glucopyranose + des-methyl avenacin A-1
   catalysed by: SCPL desacyl avenacin acyltransferase (large subunit SCPL1, small subunit SCPL1)

Identifier: PWY-7475
